Axon guidance pathway analysis
A novel function for α-synuclein as a regulator of NCK2 in olfactory bulb: implications for its role in olfaction. Jing Ren, et al. Cell Biosci. 2024;14(NA). PMC11566155, F7

Axon guidance pathway analysis. The axon guidance pathway showed that both Ephrin A/Eph A and Ephrin B/EphB receptor signaling pathway involved in axon guidance, either on repulsion or attraction by cooperation with NCK2

Candidate Homo sapiens genes, from OCR of the figure and alias matching: RHOA, FYN, CDC42, NCK1, NCK2, CXCR4, CXCL12, SLIT1, ROBO2, SLIT2, ROBO1, ROBO3, RHOD, RND1, SEMA3A, FES, RAD1, SEMA7A, PTCH1, SHH, SMO, ILK, RYK, PDK1, PER3, BMP7, GDF7
